EC 1.11.1.7: peroxidase (BRENDA) (part 1 of 10)
Reaction: 2 phenolic donor +
Synonyms: acidic peroxidase, acidic POD, ALSP, AnaPX, anionic isoperoxidase, anionic peroxidase A1, AOPTP, basic peroxidase, basic POD, BCcP, cationic peroxidase, cationic peroxidase Cs, class III plant peroxidase, constitutive peroxidase, CP, cPOD-I, CYP119, dehaloperoxidase A, dehaloperoxidase B, DHP A, donor: H2O2 oxidoreductase, donor: hydrogen peroxide oxidoreductase, donor:hydrogen peroxide oxidoreductase, DtpA, ECPOX, ECPOX 1, ECPOX 2, ECPOX 3, ELP, eosinophil peroxidase, EPO, extensin peroxidase, extracellular peroxidase, guaiacol peroxidase, H2O2 oxidoreductase, Hb peroxidase, Hb1, heme peroxidase, hemoglobin 1, hemoglobin peroxidase, hexacoordinate (class 1) non-symbiotic hemoglobin, horseradisch peroxidase, horseradish peroxidase, horseradish peroxidase (HRP), horseradish peroxidase C, HP, HRP, HRP A2, HRP C1A, HRP-C, HRPC, HRPO, HRP_A2A, HRP_C1A, HRP_E5, HTHP, hydrogen donor oxidoreductase, Japanese radish peroxidase, lactoperoxidase, LPO, LPS, MAP-2744c, MGP, MPO, myeloperoxidase, neutral peroxidase, neutral POD, NGO_0994, nsHb-1, oxyperoxidase, p20, PA1, PerII, peroxidase, peroxidase isoenzyme E5, POC1, POD, POII, POX, POX I, POX II, POX2, protoheme peroxidase, Prx02, Prx03, Prx06, Prx07, Prx09, Prx1, Prx11, Prx114, Prx12, Prx13, Prx15, Prx17, Prx21, Prx22, Prx27, Prx28, Prx30, Prx31, Prx32, Prx33, Prx34, Prx36, Prx37, Prx39, Prx42, Prx43, Prx45, Prx49, Prx50, Prx51, Prx52, Prx53, Prx55, Prx56, Prx57, Prx58, Prx59, Prx60, Prx62, Prx64, Prx66, Prx67, Prx68, Prx69, Prx70, Prx71, Prx72, Prx73, pyrocatechol peroxidase, QPO, quinol peroxidase, rhEPO, rHRP1, rHRP2, royal palm tree peroxidase, rPOD-II, RPTP, rubrerythrin, SacD, Saci_2081, SBP, scavengase, scopoletin peroxidase, SfmD, SPC4, Ssp, stigma-specific peroxidase, thiocyanate peroxidase, thiol peroxidase, TOP, TP I, Tpx, tyrosine-coordinated heme protein, vacuolar class III peroxidase, vascular peroxidase 1, verdoperoxidase, versatile peroxidase, versatile peroxidase VPL2, VP, VPO1, VPO2, WPTP
BRENDA pathways: non-pathway related; oxidative phosphorylation
MetaCyc pathways: D-lactate to cytochrome bo oxidase electron transfer; NADH to cytochrome bd oxidase electron transfer I; NADH to cytochrome bd oxidase electron transfer II; NADH to cytochrome bo oxidase electron transfer I; NADH to cytochrome bo oxidase electron transfer II; aerobic respiration III (alternative oxidase pathway); baicalein degradation (hydrogen peroxide detoxification); betanidin degradation; glycerol-3-phosphate to cytochrome bo oxidase electron transfer; justicidin B biosynthesis; luteolin triglucuronide degradation; matairesinol biosynthesis; proline to cytochrome bo oxidase electron transfer; pyruvate to cytochrome bd oxidase electron transfer; pyruvate to cytochrome bo oxidase electron transfer; saframycin A biosynthesis; sesamin biosynthesis; succinate to cytochrome bd oxidase electron transfer; succinate to cytochrome bo oxidase electron transfer; xanthommatin biosynthesis
KEGG pathways: Biosynthesis of secondary metabolites; Glutathione metabolism; Phenylpropanoid biosynthesis

Protein in Armoracia rusticana: horseradish [Goodwin 2003, Karasyova 2003, Gilabert 2004, Kamal 2003]; PRXC1A (P00433) [Howes 2005, Kamal 2008, Violante-Mota 2010, Gumiero 2010]; studied in [Sanz 2005, Nazari 2005, Bauduin 2005, Andreu 2007, Ding 2008, Munoz-Munoz 2007, Hong 2008, Bhatti 2007, Bhatnagar 2008, Lee 2007, Krieg 2008, Kamidate 2009, Nagaraja 2009a, Feng 2008, Glettenberg 2009, Nagaraja 2009b, Roth 2008, Matsuo 2009, Guo 2008, Biswas 2008, Chen 2008, Koelsch 2010, Petacci 2010, Lavery 2010, Guo 2010]; studied in [Zakharova 2011, Hynninen 2010, Spadiut 2012, Deva Kumar 2014, Zhou 2017, Kong 2017, Zhao 2015, Wang 2017]; HRPA2 (P80679) [Kim 2015]; PRXC1A (P00433) (isoform C1A) [Capone 2015]; HRP_A2A (K7ZW28), HRP_E5 (K7ZW57), HRP_C1A (K7ZWW6) [Krainer 2014]
Natural substrates and products in Armoracia rusticana: HRP in colloidal carbon microspheres/chitosan hybrid keeps its native bioactivity and has high affinity for H2O2 [Chen 2008]
Substrates and products in Armoracia rusticana: capsaicin + H2O2 -> 5,5'-dicapsaicin + 4'-O-5-dicapsaicin ether + capsaicin polymers [Goodwin 2003]; dihydrocapsaicin + H2O2 -> 5,5-didihydrocapsaicin + 4'-O-5-didihydrocapsaicin ether + dihydrocapsaicin polymers [Goodwin 2003]; 3,3',5,5'-tetramethylbenzidine + H2O2 -> ? + H2O [Karasyova 2003]; 5-aminosalicylic acid + H2O2 -> ? + H2O [Karasyova 2003]; o-phenylenediamine + H2O2 -> ? + H2O [Karasyova 2003]; 2,3-dimethoxyphenol + H2O2 -> ? + H2O [Gilabert 2004]; 2-chloro-4-methoxyphenol + H2O2 -> ? + H2O [Gilabert 2004]; 3,4-dimethoxyphenol + H2O2 -> ? + H2O [Gilabert 2004]; 3,5-dimethoxyphenol + H2O2 -> ? + H2O [Gilabert 2004]; 3-(4-hydroxyphenyl)propanoic acid + H2O2 -> ? + H2O [Gilabert 2004]; guaiacol + H2O2 -> ? + H2O [Gilabert 2004]; m-hydroxyanisol + H2O2 -> ? + H2O [Gilabert 2004]; N,N,N',N'-tetramethyl-p-phenyldiamine + H2O2 -> ? + H2O [Gilabert 2004]; o-toluidine + H2O2 -> ? + H2O [Gilabert 2004]; reduced 2,2'-azino-bis-(3-ethylbenzthiazole-6-sulfonic acid) + H2O2 -> oxidized 2,2'-azino-bis-(3-ethylbenzthiazole-6-sulfonic acid) + H2O [Kamal 2003, Howes 2005, Guo 2008, Spadiut 2012]; reduced 2,2'-azino-bis-(3-ethylbenzthiazole-6-sulfonic acid) + H2O2 -> oxidized 2,2'-azino-bis-(3-ethylbenzthiazole-6-sulfonic acid) + H2O (the catalytic activity of peroxidase in the oxidation process of reduced 2,2'-azino-bis-(3-ethylbenzthiazole-6-sulfonic acid) is found to depend on the nature and the amount of added salt. The influence of the salt on the buffer pH can be identified as one of the major reasons) [Bauduin 2005]; direct electron transfer kinetics in horseradish peroxidase electrocatalysis [Andreu 2007]; 2-aminophenol + H2O2 => 2-amino-9,10a-dihydro-3H-phenoxazin-3-one [Ding 2008]; guaiacol + H2O2 -> tetraguaiacol + H2O [Kamal 2008, Hong 2008, Lee 2007, Nagaraja 2009a, Guo 2008, Violante-Mota 2010, Petacci 2010]; esculetin + H2O2 -> ? [Munoz-Munoz 2007]; esculetin + H2O2 -> ? (demonstration, that esculetin is no inhibitor, but a substrate of mushroom polyphenol oxidase (PPO) and horseradish peroxidase (POD)) [Munoz-Munoz 2007]; L-3,4-dihydroxyphenylalanine + H2O2 -> ? [Munoz-Munoz 2007]; L-tyrosine + H2O2 -> ? [Munoz-Munoz 2007]; (2Z)-2-(4-aminophenyl)-3-(1H-indol-2-yl)prop-2-enenitrile + H2O2 -> ? [Krieg 2008]; (2Z)-2-(4-aminophenyl)-3-(4-hydroxyphenyl)prop-2-enenitrile + H2O2 -> ? [Krieg 2008]; (2Z)-2-(4-aminophenyl)-3-(9-ethyl-9H-carbazol-3-yl)prop-2-enenitrile + H2O2 -> ? [Krieg 2008]; (2Z)-2-(4-aminophenyl)-3-anthracen-9-ylprop-2-enenitrile + H2O2 -> ? [Krieg 2008]
Substrates and products in Armoracia rusticana: (2Z)-2-(4-aminophenyl)-3-pyren-1-ylprop-2-enenitrile + H2O2 -> ? [Krieg 2008]; (2Z)-2-(4-aminophenyl)-3-thiophen-2-ylprop-2-enenitrile + H2O2 -> ? [Krieg 2008]; (2Z)-3-(1H-indol-3-yl)-2-(4-nitrophenyl)prop-2-enenitrile + H2O2 -> ? [Krieg 2008]; (2Z)-3-(4-hydroxyphenyl)-2-(4-nitrophenyl)prop-2-enenitrile + H2O2 -> ? [Krieg 2008]; (2Z)-3-[4-(dimethylamino)phenyl]-2-(4-nitrophenyl)prop-2-enenitrile + H2O2 -> ? [Krieg 2008]; (2Z,4E)-2-(4-aminophenyl)-5-[4-(dimethylamino)phenyl]penta-2,4-dienenitrile + H2O2 -> ? [Krieg 2008]; 1-(1,3-dioxolan-2-ylmethyl)-4-[(E)-2-[4-[4-(2-hydroxyethyl)piperazin-1-yl]phenyl]ethenyl]pyridinium bromide + H2O2 -> ? [Krieg 2008]; 1-(1,3-dioxolan-2-ylmethyl)-4-[(E)-2-[4-[4-(2-hydroxyethyl)piperazin-1-yl]phenyl]ethenyl]pyridinium perchlorate + H2O2 -> ? [Krieg 2008]; 1-butyl-4-[(E)-2-(1H-indol-3-yl)ethenyl]quinolinium perchlorate + H2O2 -> ? [Krieg 2008]; 1-ethyl-4-[(E)-2-(1H-indol-3-yl)ethenyl]quinolinium iodide + H2O2 -> ? [Krieg 2008]; 1-ethyl-4-[(E)-2-(1H-pyrrol-2-yl)ethenyl]quinolinium iodide + H2O2 -> ? [Krieg 2008]; 1-ethyl-4-[(E)-2-thiophen-2-ylethenyl]quinolinium iodide + H2O2 -> ? [Krieg 2008]; 1-methyl-4-[(E)-2-(1H-pyrrol-2-yl)ethenyl]pyridinium iodide + H2O2 -> ? [Krieg 2008]; 1-methyl-4-[(E)-2-thiophen-2-ylethenyl]pyridinium iodide + H2O2 -> ? [Krieg 2008]; 2-(1,3-benzothiazol-2-yl)-5-(diethylamino)phenol + H2O2 -> ? [Krieg 2008]; 2-(4-[4-[(E)-2-quinolin-2-ylethenyl]phenyl]piperazin-1-yl)ethanol perchlorate (salt) + H2O2 -> ? [Krieg 2008]; 2-[(1Z,3Z)-4-[4-(dimethylamino)phenyl]buta-1,3-dien-1-yl]-3-propyl-1,3-benzothiazol-3-ium iodide + H2O2 -> ? [Krieg 2008]; 2-[(E)-2-[4-(diethylamino)phenyl]ethenyl]-3-propyl-1,3-benzothiazol-3-ium iodide + H2O2 -> ? [Krieg 2008]; 2-[(E)-2-[4-(dimethylamino)naphthalen-1-yl]ethenyl]-3-ethyl-1,3-benzothiazol-3-ium iodide + H2O2 -> ? [Krieg 2008]; 2-[(E)-2-[4-(dimethylamino)phenyl]ethenyl]-1-propylpyridinium iodide + H2O2 -> ? [Krieg 2008]; 2-[(E)-2-[4-(dimethylamino)phenyl]ethenyl]-1-propylquinolinium iodide + H2O2 -> ? [Krieg 2008]; 2-[(E)-2-[4-(dimethylamino)phenyl]ethenyl]-3-propyl-1,3-benzothiazol-3-ium iodide + H2O2 -> ? [Krieg 2008]; 2-[(E)-2-[4-(diphenylamino)phenyl]ethenyl]-3-propyl-1,3-benzothiazol-3-ium iodide + H2O2 -> ? [Krieg 2008]; 2-[(E)-2-[4-(diprop-2-en-1-ylamino)phenyl]ethenyl]-3-ethyl-1,3-benzothiazol-3-ium iodide + H2O2 -> ? [Krieg 2008]; 2-[(E)-2-[4-[4-(2-hydroxyethyl)piperazin-1-yl]phenyl]ethenyl]-1-propylquinolinium iodide + H2O2 -> ? [Krieg 2008]
Substrates and products in Armoracia rusticana: 2-[(E)-2-[4-[4-(2-hydroxyethyl)piperazin-1-yl]phenyl]ethenyl]-3-propyl-1,3-benzothiazol-3-ium iodide + H2O2 -> ? [Krieg 2008]; 2-[(E)-2-[4-[4-(2-hydroxyethyl)piperazin-1-yl]phenyl]ethenyl]-3-propyl-1,3-benzoxazol-3-ium iodide + H2O2 -> ? [Krieg 2008]; 2-[(E)-2-[4-[bis(2-hydroxyethyl)amino]phenyl]ethenyl]-3-ethyl-1,3-benzothiazol-3-ium iodide + H2O2 -> ? [Krieg 2008]; 2-[[4-(1,3-benzothiazol-2-yl)phenyl](ethyl)amino]ethanol + H2O2 -> ? [Krieg 2008]; 3-(4-carboxybutyl)-2-[(E)-2-[4-(dimethylamino)phenyl]ethenyl]-1,3-benzothiazol-3-ium iodide + H2O2 -> ? [Krieg 2008]; 3-(4-[(E)-2-[4-(dimethylamino)phenyl]ethenyl]quinolinium-1-yl)propanoate + H2O2 -> ? [Krieg 2008]; 3-ethyl-2-[(E)-2-(9-ethyl-9H-carbazol-3-yl)ethenyl]-1,3-benzothiazol-3-ium iodide + H2O2 -> ? [Krieg 2008]; 3-[(E)-2-(4-nitrophenyl)ethenyl]-1H-indole + H2O2 -> ? [Krieg 2008]; 4-(2-aminoethyl)phenol + H2O2 -> ? [Krieg 2008]; 4-(4-[(E)-2-[4-(dimethylamino)phenyl]ethenyl]pyridinium-1-yl)butane-1-sulfonate + H2O2 -> ? [Krieg 2008]; 4-(diethylamino)benzaldehyde + H2O2 -> ? [Krieg 2008]; 4-(dimethylamino)benzaldehyde + H2O2 -> ? [Krieg 2008]; 4-hydroxybenzaldehyde + H2O2 -> ? [Krieg 2008]; 4-[(1E,3E)-4-[4-(dimethylamino)phenyl]buta-1,3-dien-1-yl]-1-methylpyridinium iodide + H2O2 -> ? [Krieg 2008]; 4-[(1E,3E)-4-[4-(dimethylamino)phenyl]buta-1,3-dien-1-yl]-1-pentylpyridinium iodide + H2O2 -> ? [Krieg 2008]; 4-[(1Z)-3-[4-(dimethylamino)phenyl]prop-1-en-1-yl]-1-(2-propoxyethyl)quinolinium perchlorate + H2O2 -> ? [Krieg 2008]; 4-[(1Z,3Z)-4-[4-(dimethylamino)phenyl]buta-1,3-dien-1-yl]-1-(2-propoxyethyl)quinolinium perchlorate + H2O2 -> ? [Krieg 2008]; 4-[(1Z,3Z)-4-[4-(dimethylamino)phenyl]buta-1,3-dien-1-yl]-1-methylquinolinium iodide + H2O2 -> ? [Krieg 2008]; 4-[(1Z,3Z)-4-[4-(dimethylamino)phenyl]buta-1,3-dien-1-yl]-1-propylquinolinium iodide + H2O2 -> ? [Krieg 2008]; 4-[(1Z,3Z)-4-[4-(dimethylamino)phenyl]buta-1,3-dien-1-yl]-1-[2-(2-hydroxyethoxy)ethyl]quinolinium iodide + H2O2 -> ? [Krieg 2008]; 4-[(E)-2-(1,3-benzothiazol-2-yl)ethenyl]-N,N-dimethylaniline + H2O2 -> ? [Krieg 2008]; 4-[(E)-2-(1H-indol-3-yl)ethenyl]-1-methylquinolinium iodide + H2O2 -> ? [Krieg 2008]; 4-[(E)-2-(9-ethyl-9H-carbazol-3-yl)ethenyl]-1-methylpyridinium iodide + H2O2 -> ? [Krieg 2008]; 4-[(E)-2-benzo[g]quinolin-4-ylethenyl]-N,N-dimethylaniline + H2O2 -> ? [Krieg 2008]; 4-[(E)-2-[4-(acetylamino)phenyl]ethenyl]-1-methylpyridinium iodide + H2O2 -> ? [Krieg 2008]; 4-[(E)-2-[4-(acetylamino)phenyl]ethenyl]-1-methylquinolinium iodide + H2O2 -> ? [Krieg 2008]
Substrates and products in Armoracia rusticana: 4-[(E)-2-[4-(dimethylamino)naphthalen-1-yl]ethenyl]-1-methylpyridinium iodide + H2O2 -> ? [Krieg 2008]; 4-[(E)-2-[4-(dimethylamino)phenyl]ethenyl]-1-(1,3-dioxolan-2-ylmethyl)pyridinium + H2O2 -> ? [Krieg 2008]; 4-[(E)-2-[4-(dimethylamino)phenyl]ethenyl]-1-(1,3-dioxolan-2-ylmethyl)pyridinium bromide + H2O2 -> ? [Krieg 2008]; 4-[(E)-2-[4-(dimethylamino)phenyl]ethenyl]-1-(2-ethoxyethyl)pyridinium bromide + H2O2 -> ? [Krieg 2008]; 4-[(E)-2-[4-(dimethylamino)phenyl]ethenyl]-1-(2-hydroxyethyl)pyridinium bromide + H2O2 -> ? [Krieg 2008]; 4-[(E)-2-[4-(dimethylamino)phenyl]ethenyl]-1-(2-hydroxyethyl)pyridinium iodide + H2O2 -> ? [Krieg 2008]; 4-[(E)-2-[4-(dimethylamino)phenyl]ethenyl]-1-(3-methylbutyl)pyridinium bromide + H2O2 -> ? [Krieg 2008]; 4-[(E)-2-[4-(dimethylamino)phenyl]ethenyl]-1-(5-ethoxy-5-oxopentyl)pyridinium perchlorate + H2O2 -> ? [Krieg 2008]; 4-[(E)-2-[4-(dimethylamino)phenyl]ethenyl]-1-dodecylquinolinium bromide + H2O2 -> ? [Krieg 2008]; 4-[(E)-2-[4-(dimethylamino)phenyl]ethenyl]-1-methylpyridinium iodide + H2O2 -> ? [Krieg 2008]; 4-[(E)-2-[4-(dimethylamino)phenyl]ethenyl]-1-methylquinolinium iodide + H2O2 -> ? [Krieg 2008]; 4-[(E)-2-[4-(dimethylamino)phenyl]ethenyl]-1-octylpyridinium bromide + H2O2 -> ? [Krieg 2008]; 4-[(E)-2-[4-(dimethylamino)phenyl]ethenyl]-1-propylpyridinium iodide + H2O2 -> ? [Krieg 2008]; 4-[(E)-2-[4-(dimethylamino)phenyl]ethenyl]-1-propylquinolinium iodide + H2O2 -> ? [Krieg 2008]; 4-[(E)-2-[4-(diphenylamino)phenyl]ethenyl]-1-methylpyridinium iodide + H2O2 -> ? [Krieg 2008]; 4-[(E)-2-[4-(diprop-2-en-1-ylamino)phenyl]ethenyl]-1-methylpyridinium iodide + H2O2 -> ? [Krieg 2008]; 4-[(E)-2-[4-[4-(2-hydroxyethyl)piperazin-1-yl]phenyl]ethenyl]-1-propylpyridinium iodide + H2O2 -> ? [Krieg 2008]; 4-[(E)-2-[4-[4-(2-hydroxyethyl)piperazin-1-yl]phenyl]ethenyl]-1-propylquinolinium iodide + H2O2 -> ? [Krieg 2008]; 4-[(Z)-2-(4-aminophenyl)-2-cyanoethenyl]benzoic acid + H2O2 -> ? [Krieg 2008]; 5-ethyl-6-phenyl-5,6-dihydrophenanthridine-3,8-diamine + H2O2 -> ? [Krieg 2008]; 7-nitropyren-1-amine + H2O2 -> ? [Krieg 2008]; 8-nitropyren-1-amine + H2O2 -> ? [Krieg 2008]; 9-ethyl-6-nitro-9H-carbazol-3-amine + H2O2 -> ? [Krieg 2008]; N,N-dimethyl-4-[(E)-2-(4-nitrophenyl)ethenyl]aniline + H2O2 -> ? [Krieg 2008]; N,N-dimethyl-4-[(E)-2-nitroethenyl]aniline + H2O2 -> ? [Krieg 2008]; N,N-dimethyl-4-[(E)-2-pyridin-4-ylethenyl]aniline + H2O2 -> ? [Krieg 2008]; N,N-dimethyl-4-[(E)-2-quinolin-2-ylethenyl]aniline + H2O2 -> ? [Krieg 2008]
Substrates and products in Armoracia rusticana: N,N-dimethyl-4-[(E)-2-quinolin-2-ylethenyl]aniline perchlorate + H2O2 -> ? [Krieg 2008]; N,N-dimethyl-4-[(E)-2-quinolin-4-ylethenyl]aniline + H2O2 -> ? [Krieg 2008]; N,N-diphenyl-4-[(E)-2-pyridin-4-ylethenyl]aniline + H2O2 -> ? [Krieg 2008]; p-phenylenediamine + H2O2 -> benzene-1,4-diamine + H2O [Nagaraja 2009a]; 4-aminoantipyrin + H2O2 -> ? [Feng 2008]; 4-aminophenol + H2O2 -> ? [Feng 2008, Zakharova 2011]; p-hydroxybenzoic acid + H2O2 -> ? [Feng 2008]; phenol + H2O2 -> ? [Feng 2008, Zakharova 2011]; Amplex Red + H2O2 -> ? [Glettenberg 2009]; p-phenylenediamine + H2O2 -> cyclohexa-2,5-diene-1,4-diimine + H2O [Nagaraja 2009b]; electron donor + H2O2 -> oxidized electron donor + H2O [Chen 2008]; acetaminophen + H2O2 -> ? [Koelsch 2010]; 2-chlorophenol + H2O2 <=> ? (optimal concentrations of 2-chlorophenol and H2O2 are 0.2 mM and 0.3 mM, respectively) [Lavery 2010]; guaiacol + H2O2 <=> tetraguaiacol + H2O (optimal concentrations of guaiacol and H2O2 are 0.5 mM and 0.3 mM, respectively) [Lavery 2010]; phenol + H2O2 <=> ? (optimal concentrations of phenol and H2O2 are 0.2 mM and 0.3 mM, respectively) [Lavery 2010]; benzhydroxamic acid + H2O2 -> ? + H2O [Gumiero 2010]; ferulic acid + H2O2 -> ? + H2O [Gumiero 2010]; 3,3',5,5'-tetramethyl benzidine + H2O2 -> ? [Zakharova 2011]; 4-methylphenol + H2O2 -> ? [Zakharova 2011]; 4-nitrophenol + H2O2 -> ? [Zakharova 2011]; chlorophyll a + H2O2 -> ? (in the active centre of the enzyme the imidazole nitrogen of His-42plays a crucial role in the C-132 deprotonation of chlorophyll a, which results in the chlorophyll a enolate ion resonance hybrid. The chlorophyll enolate is then oxidized to the chlorophyll 132-radical) [Hynninen 2010]; guaiacol + H2O2 -> ? [Hynninen 2010]; p-hydroxyphenylacetamide + H2O2 -> ? + H2O (a model compound of tyrosine residues in fibroins) [Zhou 2017]; 2 guaiacol + H2O2 -> 3,3'-dimethoxy-4,4'-biphenylquinone + H2O [Kim 2015]; 2,2'-azino-bis (3-ethylbenzthiazoline-6-sulphonic acid) + H2O2 -> ? + H2O [Kim 2015]; phenol + H2O2 -> ? + H2O [Kim 2015]; 2,2'-azinobis(3-ethylbenzthiazoline-6-sulfonic acid) + H2O2 -> ? + H2O [Capone 2015, Zhao 2015, Krainer 2014]; 2 phenol + 2 nitrite + H2O2 -> 2 nitrophenol + H2O [Kong 2017]; 2,4,6-tribromophenol + H2O2 -> ? + H2O [Zhao 2015]; 2,4,6-trichlorophenol + H2O2 -> ? + H2O [Zhao 2015]
Cofactors in Armoracia rusticana: heme (loss of a structural restraint in the proximal heme pocket of mutant enzyme T171S allows slippage of the proximal heme ligand, but only in the reduced state. This is a remarkably subtle and specific effect that appears to increase the flexibility of the reduced state of the mutant compared to that of the wild-type protein) [Howes 2005]; heme [Nagaraja 2009a, Feng 2008, Glettenberg 2009, Guo 2008, Koelsch 2010, Petacci 2010, Lavery 2010, Guo 2010, Gumiero 2010, Zakharova 2011, Hynninen 2010, Spadiut 2012]
Metals and ions in Armoracia rusticana: Tb3+ (HRP bioactivity is slightly stimulated and reaches the maximum at 0.01 mM Tb3+) [Guo 2008]; Fe3+ (required) [Chen 2008]
Activators (+) in Armoracia rusticana: 2-aminothiazole (2 mM, 4fold, more than 2fold and 1.4fold activation of 3,3',5,5'-tetramethylbenzidine, o-phenylenediamine and 5-aminosalycylic acid oxidation, respectively) [Karasyova 2003]; melamine (1 mM, approx. 2fold increase in kcat for oxidation of 3,3',5,5'-tetramethylbenzidine) [Karasyova 2003]
Inhibitors (-) in Armoracia rusticana: 2,4-dinitroresorcinol (competitive inhibition of 3,3',5,5'-tetramethylbenzidine oxidation) [Karasyova 2003]; 2-amino-4-nitrophenol (competitive inhibition of 3,3',5,5'-tetramethylbenzidine oxidation) [Karasyova 2003]; gallic acid (competetive inhibition of 3,3',5,5'-tetramethylbenzidine oxidation) [Karasyova 2003]; resorcinol (competitive inhibition of 3,3',5,5'-tetramethylbenzidine oxidation) [Karasyova 2003]; H2O2 (3 mM, suicide inactivation. Addition of SDS to the reaction mixture intensifies the inactivation process; 3 mM, suicide inactivation through a steady-state mechanism) [Nazari 2005]; 1-butyl-3-methylimidazolium tetrafluoroborate (weak, non-competitive inhibitor) [Hong 2008]; butyl-3-methylimidazolium tetrafluoroborate (significantly weakens the binding affinity of guaiacol to HRP) [Lee 2007]; acetonitrile (about 98% activity is lost for native HRP after incubation in 50% (v/v) acetonitrile at 35°C for 3 h, native HRP only possess less than 20% activity in 30% (v/v) acetonitrile) [Feng 2008]; 9-methylanthracene (strong inhibitor of native HRP) [Glettenberg 2009]; fluoranthene (strong inhibitor of native HRP) [Glettenberg 2009]; HRP-DNA conjugates reveal a reduced peroxidase activity [Glettenberg 2009]; incorporation of an iron corrole into the apo-form of horseradish peroxidase leads to decreased catalytic activity as a result of the iron attaining the +4 oxidation state which causes poor binding and/or activation of H2O2 on the iron [Matsuo 2009]; Tb3+ (after treatment with 0.2 mM Tb3+, the HRP bioactivity in horseradish leaf is inhibited by 27.2% compared to the sample without Tb3+treatment) [Guo 2008]; n-Hexanol (the enzymatic activity of horseradish peroxidase decreases upon addition of n-hexanol) [Biswas 2008]; astilbin (efficient inhibitor) [Petacci 2010]; La3+ (the formation of the La3+-HRP complex causes the destruction of the native structure of HRP molecule, leading to the decrease in the non-planarity of the porphyrin ring in the heme group of HRP molecule, and then in the exposure extent of active center, Fe(III) of the porphyrin ring of HRP molecule. Thus, the direct electrochemical and catalytic activities of HRP are decreased. When the molar ratio of La3+ and HRP is 10, the catalytic activity of HRP is decreased by 12% comparing with that of HRP in the absence of La3+) [Guo 2010]; phenoxy radical (phenylalanine residues are vulnerable to modification by phenoxyl radicals. Radical coupling does not change the secondary structure or the active site of HRP isoform C) [Kim 2015]
Inhibitors (-) in Armoracia rusticana: no inhibition of enzyme activity when the concentrations of phenol and H2O2 are at or below 10 mM and 0.1 mM, respectively [Kong 2017]; enzyme does not exhibit any measurable substrate inhibition [Zhao 2015]
Ki in Armoracia rusticana: 2900 mM for 1-butyl-3-methylimidazolium tetrafluoroborate (at 25°C) [Hong 2008]
IC50 in Armoracia rusticana: 0.0853 mM for 9-methylanthracene (native HRP) [Glettenberg 2009]; 0.0986 mM for fluoranthene (native HRP) [Glettenberg 2009]
KM in Armoracia rusticana: 0.09 mM for 3,3',5,5'-tetramethylbenzidine (20°C, pH 7.4) [Karasyova 2003]; 0.09 mM for 3,3',5,5'-tetramethylbenzidine (20°C, pH 6.8) [Karasyova 2003]; 0.15 mM for 3,3',5,5'-tetramethylbenzidine (20°C, pH 6.4) [Karasyova 2003]; 0.38 mM for o-phenylenediamine (20°, pH 6.2) [Karasyova 2003]; 0.005 mM for H2O2 (oxidation of 3,5-dimethoxyphenol, pH 7.0) [Gilabert 2004]; 0.006 mM for H2O2 (oxidation of 2,3-dimethoxyphenol, pH 7.0) [Gilabert 2004]; 0.016 mM for H2O2 (oxidation of o-toluidine, pH 7.0) [Gilabert 2004]; 0.017 mM for H2O2 (oxidation of 3-p-hydroxyphenyl propionic acid, pH 7.0) [Gilabert 2004]; 0.025 mM for N,N,N,N-tetramethyl-p-phenyldiamine (pH 7.0) [Gilabert 2004]; 0.025 mM for H2O2 (oxidation of m-hydroxyanisole, pH 7.0) [Gilabert 2004]; 0.038 mM for H2O2 (oxidation of N,N,N,N-tetramethyl-p-phenyldiamine, pH 7.0) [Gilabert 2004]; 0.058 mM for H2O2 (oxidation of guaiacol, pH 7.0) [Gilabert 2004]; 0.11 mM for H2O2 (oxidation of 2-chloro-4-methoxyphenol, pH 7.0) [Gilabert 2004]; 0.11 mM for H2O2 (oxidation of 3,4-dimethoxyphenol, pH 7.0) [Gilabert 2004]; 0.4 mM for 2-chloro-4-methoxyphenol (pH 7.0) [Gilabert 2004]; 1.4 mM for 3,4-dimethoxyphenol (pH 7.0) [Gilabert 2004]; 2.5 mM for o-toluidine (pH 7.0) [Gilabert 2004]; 3.5 mM for m-hydroxyanisol (pH 7.0) [Gilabert 2004]; 3.7 mM for 3,5-dimethoxyphenol (pH 7.0) [Gilabert 2004]; 4.7 mM for guaiacol (pH 7.0) [Gilabert 2004]; 5 mM for 2,3-dimethoxyphenol (pH 7.0) [Gilabert 2004]; 9.7 mM for 3-(4-hydroxyphenyl)propanoic acid (pH 7.0) [Gilabert 2004]; 0.18 mM for 2,2'-azino-bis-(3-ethylbenzthiazole-6-sulfonic acid) (25°C, pH 6.8) [Kamal 2003]; 0.27 mM for 2,2'-azino-bis-(3-ethylbenzthiazole-6-sulfonic acid) (25°C, pH 5.0) [Kamal 2003]; 607 mM for reduced 2,2'-azino-bis-(3-ethylbenzthiazole-6-sulfonic acid) (25°C, pH 5.0, mutant enzyme) [Howes 2005]; Hofmeister specific-ion effects [Bauduin 2005]; 0.0052 mM for esculetin (at pH 7) [Munoz-Munoz 2007]; 0.0052 mM for H2O2 (KM as a kinetic constant of the POD/H2O2/ESC system at pH 7) [Munoz-Munoz 2007]; 0.052 mM for H2O2 (at pH 4.5) [Munoz-Munoz 2007]; 0.052 mM for H2O2 (KM as a kinetic constant of the POD/H2O2/ESC system at pH 4.5) [Munoz-Munoz 2007]; 1.4 mM for esculetin (at pH 7) [Munoz-Munoz 2007]; 1.4 mM for esculetin (KM as a kinetic constant of the POD/H2O2/ESC system at pH 7) [Munoz-Munoz 2007]; 2 mM for esculetin (at pH 4.5) [Munoz-Munoz 2007]; 2 mM for esculetin (KM as a kinetic constant of the POD/H2O2/ESC system at pH 4.5) [Munoz-Munoz 2007]
KM in Armoracia rusticana: 2.8 mM for guaiacol (in the absence of 1-butyl-3-methylimidazolium tetrafluoroborate, in potassium phosphate buffer (20 mM, pH 7.0) at 25°C) [Hong 2008]; 4.1 mM for guaiacol (in the presence of 5% (v/v) 1-butyl-3-methylimidazolium tetrafluoroborate, in potassium phosphate buffer (20 mM, pH 7.0) at 25°C) [Hong 2008]; 6.8 mM for guaiacol (in the presence of 10% (v/v) 1-butyl-3-methylimidazolium tetrafluoroborate, in potassium phosphate buffer (20 mM, pH 7.0) at 25°C) [Hong 2008]; 7.8 mM for guaiacol (in the presence of 15% (v/v) 1-butyl-3-methylimidazolium tetrafluoroborate, in potassium phosphate buffer (20 mM, pH 7.0) at 25°C) [Hong 2008]; 15.1 mM for guaiacol (in the presence of 20% (v/v) 1-butyl-3-methylimidazolium tetrafluoroborate, in potassium phosphate buffer (20 mM, pH 7.0) at 25°C) [Hong 2008]; 22.5 mM for guaiacol (in the presence of 25% (v/v) 1-butyl-3-methylimidazolium tetrafluoroborate, in potassium phosphate buffer (20 mM, pH 7.0) at 25°C) [Hong 2008]; 2.8 mM for guaiacol (in the absence of butyl-3-methylimidazolium tetrafluoroborate, at 25°C) [Lee 2007]; 22.5 mM for guaiacol (in 25% (v/v) butyl-3-methylimidazolium tetrafluoroborate, at 25°C) [Lee 2007]; 2.36 mM for 4-Aminophenol (native enzyme, at 30°C) [Feng 2008]; 3.59 mM for phenol (native enzyme, at 30°C) [Feng 2008]; 18.76 mM for p-hydroxybenzoic acid (native enzyme, at 30°C) [Feng 2008]; 0.081 mM for amplex red (native HRP) [Glettenberg 2009]; 0.27 mM for H2O2 (at pH 6.0) [Violante-Mota 2010]; 2.33 mM for H2O2 (HRP in colloidal carbon microspheres/chitosan hybrid, apparent Km value) [Chen 2008]; 0.966 mM for guaiacol (mutant F130A, pH 5, temperature not specified in the publication) [Kim 2015]; 0.966 mM for guaiacol (wild-type isoform C, pH 5, temperature not specified in the publication) [Kim 2015]; 1.06 mM for guaiacol (mutant F68A, pH 5, temperature not specified in the publication) [Kim 2015]; 1.72 mM for guaiacol (mutant F143A, pH 5, temperature not specified in the publication) [Kim 2015]; 1.82 mM for guaiacol (mutant F179A, pH 5, temperature not specified in the publication) [Kim 2015]; 2.04 mM for guaiacol (mutant F142A, pH 5, temperature not specified in the publication) [Kim 2015]; 2.16 mM for guaiacol (mutant F130A/F142A/ F143A/F179A, pH 5, temperature not specified in the publication) [Kim 2015]; 2.69 mM for guaiacol (mutant F68A/F142A/ F143A/F179A, pH 5, temperature not specified in the publication) [Kim 2015]; 0.009 mM for H2O2 (wild-type, pH 6.5, 30°C) [Capone 2015]
KM in Armoracia rusticana: 0.015 mM for H2O2 (mutant N13D/N57S/N255D/N268D, pH 6.5, 30°C) [Capone 2015]; 0.99 mM for 2,2'-azinobis(3-ethylbenzthiazoline-6-sulfonic acid) (mutant N13D/N57S/N255D/N268D, pH 6.5, 30°C) [Capone 2015]; 1.5 mM for 2,2'-azinobis(3-ethylbenzthiazoline-6-sulfonic acid) (wild-type, pH 6.5, 30°C) [Capone 2015]; 1.09 mM for H2O2 (pH 7.0, 25°C) [Kong 2017]; 9.45 mM for phenol (pH 7.0, 25°C) [Kong 2017]; 0.012 mM for H2O2 (2,4,6-trichlorophenol, pH 7.0, temperature not specified in the publication) [Zhao 2015]; 0.05 mM for H2O2 (cosubstrate 2,2'-azinobis(3-ethylbenzthiazoline-6-sulfonic acid), pH 7.0, temperature not specified in the publication) [Zhao 2015]; 0.093 mM for H2O2 (cosubstrate 2,4,6-tribromophenol, pH 7.0, temperature not specified in the publication) [Zhao 2015]; 4.53 mM for 2,4,6-tribromophenol (pH 7.0, temperature not specified in the publication) [Zhao 2015]; 5.1 mM for 2,4,6-Trichlorophenol (pH 7.0, temperature not specified in the publication) [Zhao 2015]; 5.4 mM for 2,2'-azinobis(3-ethylbenzthiazoline-6-sulfonic acid) (pH 7.0, temperature not specified in the publication) [Zhao 2015]; 1.01 mM for 2,2'-azinobis(3-ethylbenzthiazoline-6-sulfonic acid) (pH 6.5, 37°C) [Krainer 2014]; 1.95 mM for 2,2'-azinobis(3-ethylbenzthiazoline-6-sulfonic acid) (pH 6.5, 37°C) [Krainer 2014]; 3.5 mM for 2,2'-azinobis(3-ethylbenzthiazoline-6-sulfonic acid) (pH 6.5, 37°C) [Krainer 2014]

References:
[Goodwin 2003] Goodwin, D.C.; Hertwig, K.M. Peroxidase-catalyzed oxidation of capsaicinoids: steady-state and transient-state kinetic studies (2003), Arch. Biochem. Biophys., 417, 18-26.
[Karasyova 2003] Karasyova, E.I.; Naumchik, I.V.; Metelitza, D.I. Activation of peroxidase-catalyzed oxidation of aromatic amines with 2-aminothiazole and melamine (2003), Biochemistry, 68, 54-62.
[Gilabert 2004] Gilabert, M.A.; Fenoll, L.G.; Garcia-Molina, F.; Tudela, J.; Garcia-Canovas, F.; Rodriguez-Lopez, J.N. Kinetic characterization of phenol and aniline derivates as substrates of peroxidase (2004), Biol. Chem., 385, 795-800.
[Kamal 2003] Kamal, J.K.; Behere, D.V. Activity, stability and conformational flexibility of seed coat soybean peroxidase (2003), J. Inorg. Biochem., 94, 236-242.
[Howes 2005] Howes, B.D.; Brissett, N.C.; Doyle, W.A.; Smith, A.T.; Smulevich, G. Spectroscopic and kinetic properties of the horseradish peroxidase mutant T171S. Evidence for selective effects on the reduced state of the enzyme (2005), FEBS J., 272, 5514-5521.
[Sanz 2005] Sanz, V.; de Marcos, S.; Castillo, J.R.; Galban, J. Application of molecular absorption properties of horseradish peroxidase for self-indicating enzymatic interactions and analytical methods (2005), J. Am. Chem. Soc., 127, 1038-1048.
[Nazari 2005] Nazari, K.; Mahmoudi, A.; Shahrooz, M.; Khodafarin, R.; Moosavi-Movahedi, A.A. Suicide-peroxide inactivation of horseradish peroxidase in the presence of sodium n-dodecyl sulphate: a study of the enzyme deactivation kinetics (2005), J. Enzyme Inhib. Med. Chem., 20, 285-292.
[Bauduin 2005] Bauduin, P.; Nohmie, F.; Touraud, D.; Neueder, R.; Kunz, W.; Ninham, B.W. Hofmeister specific-ion effects on enzyme activity and buffer pH: Horseradish peroxidase in citrate buffer (2005), J. Mol. Liq., 123, 14-19.
[Andreu 2007] Andreu, R.; Ferapontova, E.E.; Gorton, L.; Calvente, J.J. Direct electron transfer kinetics in horseradish peroxidase electrocatalysis (2007), J. Phys. Chem. B, 111, 469-477.
[Ding 2008] Ding, C.; Zhang, M.; Zhao, F.; Zhang, S. Disposable biosensor and biocatalysis of horseradish peroxidase based on sodium alginate film and room temperature ionic liquid (2008), Anal. Biochem., 378, 32-37.
[Kamal 2008] Kamal, J.K.; Behere, D.V. Kinetic stabilities of soybean and horseradish peroxidases (2008), Biochem. Eng. J., 38, 110-114.
[Munoz-Munoz 2007] Munoz-Munoz, J.L.; Garcia-Molina, F.; Varon, R.; Rodriguez-Lopez, J.N.; Garcia-Canovas, F.; Tudela, J. Kinetic characterization of the oxidation of esculetin by polyphenol oxidase and peroxidase (2007), Biosci. Biotechnol. Biochem., 71, 390-396.
[Hong 2008] Hong, E.S.; Kwon, O.Y.; Ryu, K. Strong substrate-stabilizing effect of a water-miscible ionic liquid [BMIM][BF(4)] in the catalysis of horseradish peroxidase (2008), Biotechnol. Lett., 30, 529-533.
[Bhatti 2007] Bhatti, H.N.; Akbar, M.N.; Zia, M.A. Kinetics of irreversible thermal denaturation of horseradish peroxidase (2007), J. Chem. Soc. Pak., 29, 99-102.
[Bhatnagar 2008] Bhatnagar, P.K.; Das, D.; Suresh, M.R. Sequential affinity purification of peroxidase tagged bispecific anti-SARS-CoV antibodies on phenylboronic acid agarose (2008), J. Chromatogr. B, 863, 235-241.
[Lee 2007] Lee, Y.M.; Kwon, O.Y.; Yoo, I.K.; Ryu, K.G. Effect of ionic liquid on the kinetics of peroxidase catalysis (2007), J. Microbiol. Biotechnol., 17, 600-603.
[Krieg 2008] Krieg, R.; Eitner, A.; Guenther, W.; Schuerer, C.; Lindenau, J.; Halbhuber, K.J. N,N-dialkylaminostyryl dyes: specific and highly fluorescent substrates of peroxidase and their application in histochemistry (2008), J. Mol. Histol., 39, 169-191.
[Kamidate 2009] Kamidate, T.; Maruya, M.; Tani, H.; Ishida, A. Application of 4-iodophenol-enhanced luminol chemiluminescence to direct detection of horseradish peroxidase encapsulated in liposomes (2009), Anal. Sci., 25, 1163-1166.
[Nagaraja 2009a] Nagaraja, P.; Shivakumar, A.; Kumar Shrestha, A. Development and evaluation of kinetic spectrophotometric assays for horseradish peroxidase by catalytic coupling of paraphenylenediamine and mequinol (2009), Anal. Sci., 25, 1243-1248.
[Feng 2008] Feng, J.Y.; Liu, J.Z.; Ji, L.N. Thermostability, solvent tolerance, catalytic activity and conformation of cofactor modified horseradish peroxidase (2008), Biochimie, 90, 1337-1346.
[Glettenberg 2009] Glettenberg, M.; Niemeyer, C.M. Tuning of peroxidase activity by covalently tethered DNA oligonucleotides (2009), Bioconjug. Chem., 20, 969-975.
[Nagaraja 2009b] Nagaraja, P.; Shivakumar, A.; Shrestha, A.K. Peroxidase-catalyzed oxidative coupling of paraphenylenediamine with 3-dimethylaminobenzoic acid: application in crude plant extracts (2009), J. Agric. Food Chem., 57, 5173-5177.
[Roth 2008] Roth, J.P.; Cramer, C.J. Direct examination of H2O2 activation by a heme peroxidase (2008), J. Am. Chem. Soc., 130, 7802-7803.
[Matsuo 2009] Matsuo, T.; Hayashi, A.; Abe, M.; Matsuda, T.; Hisaeda, Y.; Hayashi, T. Meso-unsubstituted iron corrole in hemoproteins: Remarkable differences in effects on peroxidase activities between myoglobin and horseradish peroxidase (2009), J. Am. Chem. Soc., 131, 15124-15125.
[Guo 2008] Guo, S.; Cao, R.; Lu, A.; Zhou, Q.; Lu, T.; Ding, X.; Li, C.; Huang, X. One of the possible mechanisms for the inhibition effect of Tb(III) on peroxidase activity in horseradish (Armoracia rusticana) treated with Tb(III) (2008), J. Biol. Inorg. Chem., 13, 587-597.
[Biswas 2008] Biswas, R.; Das, A.R.; Pradhan, T.; Touraud, D.; Kunz, W.; Mahiuddin, S. Spectroscopic studies of catanionic reverse microemulsion: correlation with the superactivity of horseradish peroxidase enzyme in a restricted environment (2008), J. Phys. Chem. B, 112, 6620-6628.
[Violante-Mota 2010] Violante-Mota, F.; Tellechea, E.; Moran, J.F.; Sarath, G.; Arredondo-Peter, R. Analysis of peroxidase activity of rice (Oryza sativa) recombinant hemoglobin 1: Implications for in vivo function of hexacoordinate non-symbiotic hemoglobins in plants (2010), Phytochemistry, 71, 21-26.
[Chen 2008] Chen, X.; Li, C.; Liu, Y.; Du, Z.; Xu, S.; Li, L.; Zhang, M.; Wang, T. Electrocatalytic activity of horseradish peroxidase/chitosan/carbon microsphere microbiocomposites to hydrogen peroxide (2008), Talanta, 77, 37-41.
[Koelsch 2010] Koelsch, M.; Mallak, R.; Graham, G.G.; Kajer, T.; Milligan, M.K.; Nguyen, L.Q.; Newsham, D.W.; Keh, J.S.; Kettle, A.J.; Scott, K.F.; Ziegler, J.B.; Pattison, D.I.; Fu, S.; Hawkins, C.L.; Rees, M.D.; Davies, M.J. Acetaminophen (paracetamol) inhibits myeloperoxidase-catalyzed oxidant production and biological damage at therapeutically achievable concentrations (2010), Biochem. Pharmacol., 79, 1156-1164.
[Petacci 2010] Petacci, F.; Freitas, S.S.; Brunetti, I.L.; Khalil, N.M. Inhibition of peroxidase activity and scavenging of reactive oxygen species by astilbin isolated from Dimorphandra mollis (Fabaceae, Caesalpinioideae) (2010), Biol. Res., 43, 63-74.
[Lavery 2010] Lavery, C.B.; Macinnis, M.C.; Macdonald, M.J.; Williams, J.B.; Spencer, C.A.; Burke, A.A.; Irwin, D.J.; D'Cunha, G.B. Purification of peroxidase from horseradish (Armoracia rusticana) roots (2010), J. Agric. Food Chem., 58, 8471-8476.
[Guo 2010] Guo, S.; Wang, L.; Lu, A.; Lu, T.; Ding, X.; Huang, X. Inhibition mechanism of lanthanum ion on the activity of horseradish peroxidase in vitro (2010), Spectrochim. Acta A. Mol. Biomol. Spectrosc., 75, 936-940.
[Gumiero 2010] Gumiero, A.; Murphy, E.J.; Metcalfe, C.L.; Moody, P.C.; Raven, E.L. An analysis of substrate binding interactions in the heme peroxidase enzymes: a structural perspective (2010), Arch. Biochem. Biophys., 500, 13-20.
[Zakharova 2011] Zakharova, G.S.; Uporov, I.V.; Tishkov, V.I. Horseradish peroxidase: modulation of properties by chemical modification of protein and heme (2011), Biochemistry, 76, 1391-1401.
[Hynninen 2010] Hynninen, P.H.; Kaartinen, V.; Kolehmainen, E. Horseradish peroxidase-catalyzed oxidation of chlorophyll a with hydrogen peroxide: characterization of the products and mechanism of the reaction (2010), Biochim. Biophys. Acta, 1797, 531-542.
[Spadiut 2012] Spadiut, O.; Rossetti, L.; Dietzsch, C.; Herwig, C. Purification of a recombinant plant peroxidase produced in Pichia pastoris by a simple 2-step strategy (2012), Protein Expr. Purif., 86, 89-97.
[Deva Kumar 2014] Deva Kumar, E.T.; Ganesh, V. Immobilization of horseradish peroxidase enzyme on nanoporous titanium dioxide electrodes and its structural and electrochemical characterizations (2014), Appl. Biochem. Biotechnol., 174, 1043-1058 .
[Zhou 2017] Zhou, B.; Wang, P.; Cui, L.; Yu, Y.; Deng, C.; Wang, Q.; Fan, X. Self-crosslinking of silk fibroin using H2O2-horseradish peroxidase system and the characteristics of the resulting fibroin membranes (2017), Appl. Biochem. Biotechnol., 182, 1548-1563 .
[Kim 2015] Kim, S.J.; Joo, J.C.; Song, B.K.; Yoo, Y.J.; Kim, Y.H. Engineering a horseradish peroxidase C stable to radical attacks by mutating multiple radical coupling sites (2015), Biotechnol. Bioeng., 112, 668-676 .
[Capone 2015] Capone, S.; Corajevic, L.; Bonifert, G.; Murth, P.; Maresch, D.; Altmann, F.; Herwig, C.; Spadiut, O. Combining protein and strain engineering for the production of glyco-engineered horseradish peroxidase C1A in Pichia pastoris (2015), Int. J. Mol. Sci., 16, 23127-23142 .
[Kong 2017] Kong, M.; Zhang, Y.; Li, Q.; Dong, R.; Gao, H. Kinetics of horseradish peroxidase-catalyzed nitration of phenol in a biphasic system (2017), J. Microbiol. Biotechnol., 27, 297-305 .
[Zhao 2015] Zhao, J.; Lu, C.; Franzen, S. Distinct enzyme-substrate interactions revealed by two dimensional kinetic comparison between dehaloperoxidase-hemoglobin and horseradish peroxidase (2015), J. Phys. Chem. B, 119, 12828-12837 .
[Wang 2017] Wang, S.; Xu, J.; Wang, Q.; Fan, X.; Yu, Y.; Wang, P.; Zhang, Y.; Yuan, J.; Cavaco-Paulo, A. Preparation and rheological properties of starch-g-poly(butyl acrylate) catalyzed by horseradish peroxidase (2017), Process Biochem., 59, 104-110 .
[Krainer 2014] Krainer, F.; Pletzenauer, R.; Rossetti, L.; Herwig, C.; Glieder, A.; Spadiut, O. Purification and basic biochemical characterization of 19 recombinant plant peroxidase isoenzymes produced in Pichia pastoris (2014), Protein Expr. Purif., 95, 104-112 .